Organism: Dictyostelium discoideum
Source: Gene Ontology annotations (dictyBase)

Targets (1):
- erkB (Q54QB1), ERK subfamily protein kinase: target of cAMP-dependent protein kinase regulator activity, genetic interaction, PMID 25143405

Protein: adcC
Regulator gene: DDB_G0271022, C2 calcium-dependent membrane targeting domain-containing protein
